EC 2.4.1.41: polypeptide N-acetylgalactosaminyltransferase (BRENDA) (part 8 of 8)
Reaction: UDP-N-acetyl-alpha-D-galactosamine + polypeptide = UDP + N-acetyl-alpha-D-galactosaminyl-polypeptide

Kato, K.; Hansen, L.; Clausen, H. Polypeptide N-acetylgalactosaminyltransferase-associated phenotypes in mammals (2021), Molecules, 26, 5504.
Organisms: Homo sapiens, Mus musculus, Rattus norvegicus
Function: malfunction (human enzyme mutation in Galnt17 cause dysregulation and are related to a phenotype of human Autism Susceptibility Candidate 2 (AUTS2) syndrome) [Homo sapiens]; malfunction (positive association between demethylation of a CpG site located within GALNT18 and development of active lupus nephritis. A significant reduction in DNA methylation levels in a single CpG site (cg16204559) is observed during active nephritis in lupus patients) [Homo sapiens]; malfunction (a heterozygous mutation of Galnt20 affects male fertility with impairment of sperm motility) [Homo sapiens]; metabolism (human GALNT6 is a close ue of GALNT3. Fibronectin is a good substrate for O-glycosylation by human GalNAc-T3 and GalNAc-T6, but not by GalNAc-T1 and GalNAc-T2, in vitro, but fibronectin is specifically glycosylated by GalNAc-T6 in vivo) [Homo sapiens]; metabolism (human GALNT6 is similar to GALNT3. Fibronectin is a good substrate for O-glycosylation by human GalNAc-T3 and GalNAc-T6, but not by GalNAc-T1 and GalNAc-T2, in vitro, but fibronectin is specifically glycosylated by GalNAc-T6 in vivo. Together with GalNAc-T6, GalNAc-T7 may control beta-amyloid generation in Alzheimer's disease) [Homo sapiens]; metabolism (together with GalNAc-T6, GalNAc-T7 may control beta-amyloid generation in Alzheimer's disease) [Homo sapiens]; the lectin domain of GalNAc-T3 is required for O-glycosylation on Thr178 of a furin-like proprotein convertase processing site of phosphaturic factor, FGF23 [Homo sapiens]; GALNT8 is highly polymorphic, but no substitutions are ADHR-related [Homo sapiens]; the catalytic domain of GalNAc-T10 is involved in site selection on glycopeptides, but the lectin domain is not required for catalysis [Homo sapiens]; human GALNT20 is unique among GALNTs because it does not encode a lectin domain [Homo sapiens]; physiological function (mucin-type O-glycosylation involves the attachment of glycans to an initial O-linked N-acetylgalactosamine (GalNAc) on serine and threonine residues on proteins. This process in mammals is initiated and regulated by a large family of 20 UDP-GalNAc:polypeptide N-acetylgalactosaminyltransferases (GalNAc-Ts). These enzymes do not have full functional redundancy) [Mus musculus, Homo sapiens, Rattus norvegicus]; physiological function (mucin-type O-glycosylation involves the attachment of glycans to an initial O-linked N-acetylgalactosamine (GalNAc) on serine and threonine residues on proteins. This process in mammals is initiated and regulated by a large family of 20 UDP-GalNAc:polypeptide N-acetylgalactosaminyltransferases (GalNAc-Ts). These enzymes do not have full functional redundancy. GalNAc-T2 selectively glycosylates Thr226 of angiopoietin-like protein 3 (ANGPTL3) adjacent to the furin-like proprotein convertase processing site, and O-glycosylation of this site blocks protein cleavage in vitro. Cleavage of ANGPTL3 at this site leads to activation of the protein as an inhibitor of LPL and endothelial lipase (EL). GalNAc-T2 glycosylates Thr74 of ApoC-III, and if O-glycosylation stabilizes the protein, elevated Apo-CIII will lower LPL and increase plasma TG, although species-specific regulation of plasma TG levels. Absence of O-glycosylation at Thr74 does not affect Apo-CIII secretion or binding affinity for lipoprotein in vitro, and results in normal TG, HDL and ApoC-III levels in humans) [Homo sapiens]; physiological function (mucin-type O-glycosylation involves the attachment of glycans to an initial O-linked N-acetylgalactosamine (GalNAc) on serine and threonine residues on proteins. This process in mammals is initiated and regulated by a large family of 20 UDP-GalNAc:polypeptide N-acetylgalactosaminyltransferases (GalNAc-Ts). These enzymes do not have full functional redundancy. GalNAc-T3 activity is important for male infertility, consistent with the high GALNT3 expression in testis. O-Glycosylation on equatorin is important for sperm-egg interaction in vitro and in vivo) [Homo sapiens]; physiological function (mucin-type O-glycosylation involves the attachment of glycans to an initial O-linked N-acetylgalactosamine (GalNAc) on serine and threonine residues on proteins. This process in mammals is initiated and regulated by a large family of 20 UDP-GalNAc:polypeptide N-acetylgalactosaminyltransferases (GalNAc-Ts). These enzymes do not have full functional redundancy. More prominent amyloid precursor protein (APP) O-glycosylation occurred through GalNAc-T6 compared to GalNAc-T1 or GalNAc-T4. O-glycosylation of APP by GalNAc-T6 inhibits APP cleavage, and thereby decreases A production) [Homo sapiens]
Function: physiological function (mucin-type O-glycosylation involves the attachment of glycans to an initial O-linked N-acetylgalactosamine (GalNAc) on serine and threonine residues on proteins. This process in mammals is initiated and regulated by a large family of 20 UDP-GalNAc:polypeptide N-acetylgalactosaminyltransferases (GalNAc-Ts). These enzymes do not have full functional redundancy. Broad expression of Galnt10 in mouse brain might indicate that the enzyme has a role in the central nervous system (CNS)) [Mus musculus]; physiological function (mucin-type O-glycosylation involves the attachment of glycans to an initial O-linked N-acetylgalactosamine (GalNAc) on serine and threonine residues on proteins. This process in mammals is initiated and regulated by a large family of 20 UDP-GalNAc:polypeptide N-acetylgalactosaminyltransferases (GalNAc-Ts). These enzymes do not have full functional redundancy. The endocytic receptor megalin/LRP2, a member of the low-density lipoprotein receptor (LDLR) family, is a specific substrate for GalNAc-T11 in the kidney. GALNT11 affects the Notch signaling pathway) [Mus musculus]; physiological function (mucin-type O-glycosylation involves the attachment of glycans to an initial O-linked N-acetylgalactosamine (GalNAc) on serine and threonine residues on proteins. This process in mammals is initiated and regulated by a large family of 20 UDP-GalNAc: polypeptide N-acetylgalactosaminyltransferases (GalNAc-Ts). These enzymes do not have full functional redundancy) [Homo sapiens]; physiological function (mucin-type O-glycosylation involves the attachment of glycans to an initial O-linked N-acetylgalactosamine (GalNAc) on serine and threonine residues on proteins. This process in mammals is initiated and regulated by a large family of 20 UDP-GalNAc:polypeptide N-acetylgalactosaminyltransferases (GalNAc-Ts). These enzymes do not have full functional redundancy. Human GALNT19 is identical to the gene WBSCR17, located in the critical region of patients with Williams-Beuren Syndrome, a neurodevelopmental disorder. Therefore, GalNAc-T19 may glycosylate brain-specific substrates in vivo) [Homo sapiens]
Expression: expression of GALNT3 is highly regulated [Mus musculus, Homo sapiens]; up-regulated (murine GALNT16 upregulation is obeserved through an unknown mechanism in diabetic mice) [Mus musculus]
Localisation: endoplasmic reticulum (human GalNAc-T18 is distributed in the endoplasmic reticulum (ER), rather than in the Golgi apparatus, where other GalNAc-Ts are located) [Homo sapiens]; Golgi apparatus [Mus musculus, Homo sapiens, Rattus norvegicus]
Source tissue: adrenal gland [Homo sapiens]; bone marrow [Homo sapiens]; brain [Homo sapiens, Rattus norvegicus, Mus musculus]; brain (human GALNT13 is specifically expressed in the brain) [Homo sapiens]; caudate putamen [Homo sapiens]; cerebellum [Homo sapiens]; cerebral cortex [Homo sapiens]; colon [Mus musculus, Rattus norvegicus, Homo sapiens]; fibroblast [Homo sapiens]; frontal lobe [Homo sapiens]; heart [Homo sapiens, Rattus norvegicus, Mus musculus]; hypothalamus [Mus musculus]; intestine [Homo sapiens]; kidney [Mus musculus, Homo sapiens]; kidney (murine Galnt11 is highly expressed only in the kidney) [Mus musculus]; kidney (human GALNT14 is specifically expressed in the kidney) [Homo sapiens]; leukocyte [Homo sapiens]; liver [Homo sapiens, Mus musculus]; lung [Mus musculus, Homo sapiens, Rattus norvegicus]; lung (mouse Galnt18 is expressed only in the lung) [Mus musculus]; lymph node [Homo sapiens]; GALNT1 and its protein are ubiquitously expressed in tissues and cell types at high levels [Mus musculus]; GALNT2 and its protein are ubiquitously expressed in tissues and cell types at high levels [Mus musculus]; murine Galnt3 is highly expressed in the testis and moderately in other organs, including the sublingual gland, uterus, cervix, stomach, colon, kidney, submandibular gland and parotid gland [Mus musculus]; human GALNT3 is mainly found in the pancreas and testis, with lower expression in the kidney, prostate and intestine. GalNAc-T3 is the only GalNAc-T isoform expressed in ejaculated spermatozoa. GalNAc-T3 is not expressed in fibroblasts, brain, and spermatozoa [Homo sapiens]; murine Galnt4 is highly expressed in the sublingual gland, stomach and colon, and moderately expressed in the lung, small intestine, cervix and uterus [Mus musculus]; human GALNT4 is highly expressed in the liver, small intestine, stomach, pancreas, thyroid, spleen, lymph node, and bone marrow [Homo sapiens]; rat Galnt5 is highly expressed in the sublingual gland and colon, and moderately in the stomach and small intestine [Rattus norvegicus]; human GALNT6 is expressed in the placenta and trachea, with weak signals in the brain and pancreas. GalNAc-T6 is not expressed in human spermatozoa [Homo sapiens]; rat Galnt7 are expressed in the sublingual gland, stomach, small intestine and colon, with trace amounts in the ovary, cervix, and uterus [Rattus norvegicus]; murine Galnt7 are expressed in the sublingual gland, stomach, small intestine and colon, with trace amounts in the ovary, cervix, and uterus [Mus musculus]; human GALNT7 is expressed ubiquitously, including in the stomach, thyroid, spinal cord, lymph node, trachea and adrenal gland, but not in bone marrow [Homo sapiens]; tissue distribution of human GALNT8 is high in the heart, skeletal muscle, kidney and liver, moderate in the placenta, small intestine, leukocyte and lung, and weak in the brain, colon, thymus, and spleen. Weak expression of GALNT8 are found in the fetal brain, testis, colon, and small intestine [Homo sapiens]; human GALNT9 shows brain-specific expression, especially in the cerebellum, frontal lobe, temporal lobe and putamen, weak expression in the cerebral cortex, and no expression in the medulla, occipital pole, and spinal cord [Homo sapiens]; human GALNT10 is ubiquitously expressed, with the highest levels in the small intestine, and intermediate levels in the stomach, pancreas, ovary, thyroid gland, and spleen [Homo sapiens]; the highest levels of rat Galnt10 occur in the sublingual gland, testis, small intestine, colon and ovary, with lower levels in the heart, brain, spleen, lung, stomach, cervix, and uterus [Rattus norvegicus]; murine Galnt10 is predominantly expressed in several hypothalamic, thalamic and amygdalar nuclei in the brain [Mus musculus]; human GALNT11 is highly expressed in the kidney and moderately expressed in the brain, heart, and skeletal muscle [Homo sapiens]; human GALNT12 is expressed in digestive organs, including the stomach, small intestine, pancreas, and colon. Moderate expression of GALNT12 occurs in the testis, thyroid gland, and spleen [Homo sapiens]
Source tissue: human GALNT15 is ubiquitously expressed in human tissues, with high expression in the placenta and small intestine, and moderate expression in the spleen, ovary, and cerebral cortex [Homo sapiens]; human GALNT16 has a broad distribution, with high expression in the heart and moderate expression in the brain and spinal cord [Homo sapiens]; in mice, Galnt16 expression is very low in the tissues tested, including brain, colon, heart, kidney, liver, lung, skeletal muscle, ovary, prostate, spleen, sublingual gland, testis, thymus, and thyroid [Mus musculus]; human GALNT17 shows high expression in the testis, brain, and ovary [Homo sapiens]; human GALNT18 is expressed ubiquitously, including in the lung, brain, uterus, placenta, testis, and kidney [Homo sapiens]; human GALNT19 is highly expressed in the brain, and moderately expressed in the heart [Homo sapiens]; rat GALNT19 is highly expressed in the brain [Rattus norvegicus]; ovary [Rattus norvegicus, Mus musculus, Homo sapiens]; pancreas [Homo sapiens]; parotid gland [Mus musculus]; placenta [Homo sapiens]; prostate gland [Homo sapiens, Mus musculus]; skeletal muscle [Homo sapiens, Mus musculus]; small intestine [Mus musculus, Homo sapiens, Rattus norvegicus]; spermatid [Homo sapiens]; spermatocyte [Homo sapiens]; spermatozoon (strong expression of GalNAc-T3, but not GalNAc-T1, in human spermatozoa) [Homo sapiens]; spinal cord [Homo sapiens]; spleen [Homo sapiens, Rattus norvegicus, Mus musculus]; stomach [Mus musculus, Homo sapiens, Rattus norvegicus]; sublingual gland [Mus musculus, Rattus norvegicus]; submandibular gland [Mus musculus]; temporal lobe [Homo sapiens]; testis (high expression level) [Mus musculus]; testis [Homo sapiens, Rattus norvegicus, Mus musculus]; testis (human GALNT20 shows highly specific expression in the testis) [Homo sapiens]; thymus [Homo sapiens, Mus musculus]; thyroid gland [Homo sapiens, Mus musculus]; trachea [Homo sapiens]; uterine cervix [Mus musculus, Rattus norvegicus]; uterine endometrium [Homo sapiens]; uterus [Mus musculus, Rattus norvegicus, Homo sapiens]
Variants: D314A (site-directed mmutagenesis, the GalNAc-T2D314A heterozygous mutation does not raise plasma HDL-C levels in humans, instead, a GalNAc-T2D314A homozygote has low HDL-C levels) [Homo sapiens]; E592stop (naturally occurring mutation, the mutation abolishes the O-glycosylation of Thr178 of FGF23) [Homo sapiens]; M1K (naturally occurring mutation, the missense mutation in the ATG start codon leads to complete loss of the entire GalNAc-T3 protein, while stop and frameshift mutations cause loss-of-function of the catalytic or lectin domains) [Homo sapiens]; a modest increase in GALNT2 expression increases HDL-C levels [Homo sapiens]; liver-specific overexpression of Galnt2 using an adenoassociated virus (AAV) vector expression system reduces HDL-C levels, while shRNA-mediated knockdown of hepatic Galnt2 raises HDL-C in mice [Mus musculus]; T-cell specific depletion of gene Galnt13 in mice results in no phenotype [Mus musculus]; a heterozygous intragenic deletion of 123 kb in GALNT14 is identified in an intestinal malrotation case by analysis of array comparative genomic hybridization (aCGH) data. A homozygous frameshift in GALNT14 (c.[60del]or p.[Leu21Cysfs*6]) has been identified as the genetic cause of Keratoconus in two cases [Homo sapiens]; GALNT17 polymorphism is associated with athletic performance. GALNT17 rs558129T mutation allele carriers have significantly higher power values in aWingate anaerobic test than those with the CC genotype. The T allele is overrepresented in power athletes compared with both endurance athletes and controls. Therefore, the GALNT17 (GALNTL6) rs558129 T mutant allele could be favorable for anaerobic performance and strength of athletes [Homo sapiens]; P529T (naturally occurring mutation, the mutation abolishes the O-glycosylation of Thr178 of FGF23) [Homo sapiens]; R425stop (GALNT14 with homozygous mutation in exon13 (c.[1273C>T]) resulting in truncation of over 75% of the protein sequence has been linked to embryonic lethality) [Homo sapiens]; V506I (naturally occurring mutation) [Homo sapiens]; W589R (naturally occurring mutation, Galnt3-deficient or N-ethyl-N-nitrosourea (ENU)-induced GalNAc-T3W589R mutated mice show moderate phenotypes of hyperphosphatemic tumoral carcinosis with decreased alkaline phosphatase activity and intact furin-like proprotein convertase processing site of phosphaturic factor, FGF23, levels. Galnt3-deficient mice do not develop ectopic calcification, which is a phenotype in human HFTC, but GalNAc-T3W589R mice have this phenotype) [Mus musculus]
Cloning: gene GALNT10, quantitative real-time PCR enzyme expression analysis [Homo sapiens, Rattus norvegicus]; gene GALNT15, cloning from cDNA of human cerebellum [Homo sapiens]; gene GALNT2, cloned from a cDNA library of the gastric tumor cell line MKN45 [Homo sapiens]; gene GALNT8, cloned as an autosomal dominant hypophosphatemic rickets (ADHR) candidate gene from human fetal brain. GALNT8 is highly polymorphic, but no substitutions are ADHR-related, quantitative real-time PCR enzyme expression analysis [Homo sapiens]
Purification: native enzyme from placenta [Homo sapiens]
Names used: GalNAc-T1 [Mus musculus]; GalNAc-T10 [Homo sapiens, Rattus norvegicus, Mus musculus]; GalNAc-T11 [Homo sapiens, Mus musculus]; GalNAc-T12 [Homo sapiens]; GalNAc-T13 [Homo sapiens, Mus musculus]; GalNAc-T14 [Homo sapiens]; GalNAc-T15 [Homo sapiens]; GalNAc-T16 [Homo sapiens, Mus musculus]; GalNAc-T17 [Homo sapiens]; GalNAc-T18 [Homo sapiens, Mus musculus]; GalNAc-T19 [Homo sapiens, Rattus norvegicus]; GalNAc-T2 [Homo sapiens, Mus musculus]; GalNAc-T20 [Homo sapiens]; GalNAc-T3 [Mus musculus, Homo sapiens]; GalNAc-T4 [Mus musculus, Homo sapiens]; GalNAc-T5 [Rattus norvegicus]; GalNAc-T6 [Homo sapiens]; GalNAc-T7 [Rattus norvegicus, Mus musculus, Homo sapiens]; GalNAc-T8 [Homo sapiens]; GalNAc-T9 [Homo sapiens]; GALNT1 [Mus musculus]; GALNT10 [Homo sapiens, Rattus norvegicus, Mus musculus]; GALNT11 [Homo sapiens, Mus musculus]; GALNT12 [Homo sapiens]; Galnt13 [Homo sapiens, Mus musculus]; GALNT14 [Homo sapiens]; GALNT15 [Homo sapiens]; GALNT16 [Homo sapiens, Mus musculus]; GALNT17 [Homo sapiens]; Galnt18 [Homo sapiens, Mus musculus]; GALNT19 [Homo sapiens, Rattus norvegicus]; GALNT2 [Homo sapiens, Mus musculus]; GALNT20 [Homo sapiens]; GALNT3 [Mus musculus, Homo sapiens]; Galnt4 [Mus musculus, Homo sapiens]; GalNT5 [Rattus norvegicus]; GALNT6 [Homo sapiens]; GALNT7 [Rattus norvegicus, Mus musculus, Homo sapiens]; GALNT8 [Homo sapiens]; GALNT9 [Homo sapiens]; polypepide N-acetylgalactosaminyltransferase [Mus musculus, Homo sapiens, Rattus norvegicus]